Graphical summary of HuR’s roles in liver homeostasis and MASLD pathogenesis
Multifaceted Human Antigen R (HuR): A Key Player in Liver Metabolism and MASLD. Natalie Eppler, et al. Livers. 2025 Sep;5(3). PMC12341429, F2

Graphical summary of HuR’s roles in liver homeostasis and MASLD pathogenesis. HuR plays a multifaceted role in maintaining hepatic homeostasis and regulating key processes implicated in MASLD development. These include electron transport chain activity and mitochondrial function, hepatic stellate cell (HSC) activation and fibrogenesis, insulin signaling via the phosphoinositide 3-kinase (PI3K)/AKT serine/threonine kinase 1 (AKT1) pathway, lipoprotein assembly and VLDL secretion, and bile acid synthesis and metabolism. HuR directly or indirectly regulates the expression of a wide array of target transcripts involved in these pathways, including NADH ubiquinone oxidoreductase subunit B6 (Ndufb6), ubiquinol–cytochrome c reductase binding protein (Uqcrb), cytochrome C (Cytc), osteopontin (Opn), H19, phosphatase and tensin homolog (Pten), apolipoprotein b (Apob), apolipoprotein e (Apoe), cytochrome P450 family 7 subfamily A member 1 (Cyp7a1), and cytochrome P450 family 7 subfamily B member 1 (Cyp7b1). Collectively, these regulatory activities position HuR as a key post-transcriptional mediator in both physiological liver function and MASLD progression. Created in BioRender V2. https://BioRender.com/qshr340. (accessed on 1 July 2025)

Candidate Homo sapiens genes, from OCR of the figure and alias matching: NDUFB6, UQCRB, CYCS, PTEN, H19, APOB, CYP7A1, CYP7B1, APOE
Candidate Mus musculus genes, from OCR of the figure and alias matching: Ndufb6, Uqcrb, Cycs, Pten, H19, Apob, Cyp7a1, Cyp7b1, Apoe
